methylmercuric chloride
Gadus morhua, Comparative Toxicogenomics Database, MeSH C004925

Methylmercuric chloride results in increased expression of mRNA:
- AB14B, ABCA1, ABCC2, ABL2, ACAD9, ACADM, ACADS, ACADVL, ACBD5, ACER3, ACOX1, ACOX3, ACSBG2, ACSF2, ACSS2, ADHX, AFG3L2, AFTPH, AGFG1, AGXT, AKR1A1, AKR1D1, AL3A2, ALCAM, ALDH4A1, ALDH7A1, ALDH9A1, ALG9, AMACR, ANKRD28, ANKS3, ANPEPLB, ANXA6, APOH, APPL1, ARGI1, ARHGEF5, ARHGEF7, ARPC1A, ASCC2, ASRGL1, ATP5F1B, ATP7A, ATP7B, ATP8A2, B3GALT2, BCAR1, BCKDHA, BCKDHB, BLMH, BUD31, C3, C7A, C9, CA5B, CAMK1, CARMIL2, CBLN1, CBR1, CBS, CCT2, CDAN1, CDC42EP1, CDC5L, CDH23, CDK6, CGN, CHST15, CISD1, CLASP1, CLDN23, CLIP4, CN37, CNKSR3, CNPY2, COMMD2, CP080, CPSF3, CREBBP, CRYBB1, CSMD3, CTRB1, CWC15, CYB561A3, DAAM1, DBN1, DBNL, DBT, DECR2, DERA, DHDDS, DHPR, DIS3, DMGDH, DNAJC3, DNPEP, DOLK, DVL1, EDIL3, EIF2A, ELA2L, ELL2, ELL3, ELOB, EML4, ENO3, EP300, EPB41L4B, EPHX2, EPS8L2, ERC1, ESYT2, EXOC3L2, EXOSC10, EZR, F264, FAM120C, FAM162A, FAM199X, FAUB, FBH1, FBP1A, FBXO7, FCGBP, FERRY3, FGF2, FGG, FKBP4, FNBP1, FOXP4, FOXRED1, FREM1, FRY, FXR2, FZD1, G6PD, GABBR1, GAL3ST2, GBLP, GCAT, GCDH, GNA12, GNMT, GOLGA2, GOLGA5, GOLT1B, GOT1, GOT2, GPI, GPN1 (PMID 23103053)
- GPR183A, GRHPR, GRP78, GSTM3, GSTP1, GSTT1, GSTZ1, GTPB1, H6PD, HADHA, HELZ2, HMDH, HOOK2, HPD, HPX, HS1BP3, HS90B, HSD11B1L, HSP90B1, HSPB8, IBTK, IDH1, IDH2, IF2B, IF2G, IFT52, ILF3, IMMT, ITM2B, ITSN2, IVD, IYD, JPT2, KDM2B, KHSRP, KIAA0930, KLHL1, KLHL22, LAP3, LARP1, LARP6, LIAS, LLPH, LNX2, LPL, LRFN5, LRRC4B, LYRIC, MAGI1, MALT1, MAN1C1, MAP2K4, MAT2A, MCAT, MCRIP2, MDH1B, MEF2D, MGST3, MIEN1, MMACHC, MRGBP, MRTFA, MSMO1, MSRB2, MTCH2, MTHFD1L, MTMR12, MTSS1, MYL9, MYLK, MYOZ2, NCBP1, NDKB, NELFE, NGBR, NME4, NPC1, NR4A1, OLFM2, OSCP1, OVOS2P, OXCT1, PAH, PANK1, PCYT1B, PDIA4, PDIA6, PEPD, PGAM1, PGK1, PGM2L1, PIK3R3, PKLR, PLBD1, PLD2, PLOD3, PLPPR1, PMM1, POLR2A, POLR2J, POLRMT, PP1B, PPARD, PPP1R21, PRB4, PRODH2, PSA4, PSMB2, PSMC6, PSMD6, PSME3, PTPRO, PUM3, PYROXD2, RALGPS1, RAP1GDS1, RASIP1, RBM34, RCN1, RECK, RHBDF2, RHOU, RILP, RL15, RL19, RL32, RL7, RLA2, RNF175, RNF19B, RPL12, RPL24, RPL7L1, RPL9, RPLP0, RPLP1, RPS28, RPS5, RPTOR, RRBP1, RS14, RS19, RS2, RS3A, RTCB, RUBCN, S100A11, SBP1, SCRN3, SFXN2 (PMID 23103053)
- SGK2, SHC2, SHOC2, SHROOM2, SIGMAR1, SLC22A7, SLC25A10, SLC26A6, SLC47A1, SLC7A6OS, SMC6, SMG1, SNRK, SOX6, SP2, SPAS2, SPIRE1, SQSTM, SRCAP, SSR2, STIP1, STS, STT3A, STT3B, SUCLG2, SULT5A1, T2AG, TAF15, TAF5, TALDO, TANC2, TARDBP, TBC1D10B, TCEA3, TCPG, TFAP2C, TGM5, TGM7, TIMD4, TIMM9, TLE5, TM7SF2, TMED9, TMEM229A, TMEM65, TNFAIP1, TPD52L2, TPIS, TPST1, TRAPPC11, TRAPPC6B, TRAPPC8, TRIM16, TSEN54, TSR3, TTC27, TTYH3, TUBA1C, UBP5, UFC1, URAD, UROC1, USO1, USP15, UVSSA, WAC, WDR44, WDR53, XDH, XPP3, ZCCHC8, ZNF704 (PMID 23103053)

Methylmercuric chloride results in decreased expression of mRNA:
- ABHD12, ABHEA, ACTN4, ADAM8, ADAMTS15, ADGRG2, ADGRL1, AGAP1, AIFM3, ANGPT2, ANKLE2, ANO8, AP2A, APLP2, ARHGAP21A, ARHGEF17, ARID4B, ARL13B, ASTL, ATL2, ATP10A, BACE1, BAHD1, BIN1, BNC2, BSN, BTBD17, C1QL3, C1QTNF4, C2CD2L, CABLES1, CACNA1A, CACNA1I, CACNA1S, CALCRL, CAMSAP3, CASR, CCDC171, CCN4, CCR8, CD3D, CD81, CD82, CDH24, CFAP46, CIRBP, CLASP2, CLC4F, CLEC17A, CLEC4M, CLIP1, CLK2, COLEC12, CPVL, CRYBB2, CSF3R, CSPG4, CSTB, CSTF3, CTSZ, CXCL6, CXXC4, DARS2, DCTN1, DENND2B, DGKI, DIXDC1, DLL1, DOCK1, DSP, DYM, DYNC2H1, EBF4, ECE2, EFNA1, ELOVL4, ERBB3, FA55C, FAAH, FAM184A, FARP1, FBXL20, FBXW12, FBXW7, FEZ1, FLT4, FRYL, FXR1, G2E3, GAB3, GLRA2, GOLT1A, GPATCH8, GPHA2, GREM1, GRIA3, GRID2, GTF2IRD2, GTF2IRD2B, HARBI1, HEG1, HIPK3, HOXD4, ICEF1, IGL, IKZF2, IMMP1L, IMPA1, INCENP, IPO8, IQSEC1, IRX1, ITGA8, KCNKF, KCNMA1, KCNQ2, KIAA1328, KIF23, LIM2, LPCAT1, LPP60, LRG1, LRIG1, LRRC69, MAG, MAP3K7, MAP4, MAP4K1, MAP4K5, MAPK8IP1, MARCHF6, MED7, MGT5B, MKRN4P, MMP14, MOCS2, MRPL38, MSANTD4, MTPAP, MYH13, MYH4, NDC1, NEB, NFM, NME6, NMNAT2, NR2F1, NR6A1, NRSN1, NSD3 (PMID 23103053)
- NT5D1, NYAP1, OBSCN, OLFM4, OPHN1, OPRM1, OR52B2, OTOGL, PACS1, PAK6, PALMD, PAMR1, PANK4, PARD6B, PARP14, PARP9, PCDHA6, PCDHGA6, PCDHGC3, PCM1, PCP4, PCYT1A, PDCD11, PDLI2, PDZRN4, PHF3, PIF1, PKHD1L1, PKM, PKP2, PLD6, PLEKHA6, PNP, PRDM1, PRDM9, PTGS2, PTPRD, RBM5, RERE, RETSAT, RHEB, RIMS1, ROCK2, RORB, RP9, RTF2, RTN1, RYK, SAMD9, SCN3A, SEMA4A, SLC20A2, SLC24A2, SLC26A4, SLC2A13, SLC46A2, SLC7A11, SLC8A3, SPEF1, STAMBP, STOX2, SULT4A1, SV2A, TBC1D32, TBC1D7, TENM1, TENT5A, TH, THAP1, THBS4, TLR1, TLR9, TMTC3, TNKS2, TNS1, TOB1, TRIM25, TRIM35, TRIM4, TRIM62, TSEN2, TXLNB, UBA6, UBASH3B, UBE2N, UNC5C, URB1, USP24, USP29, VPS36, WFIKKN1, XPA, XPO1, ZBED5, ZCCHC3, ZMYM6, ZNF281, ZNF532, ZNF782, ZSCAN2 (PMID 23103053)
